alkyldihydroxyacetonephosphate synthase
KEGG ortholog K00803
Symbol: AGPS, agpS
EC: 2.5.1.26

[Reactions catalysed]
* Acylglycerone phosphate + Long-chain alcohol <=> O-Alkylglycerone phosphate + Long-chain acid anion (R04311)

[Pathways]
* Ether lipid metabolism (map00565)
* Metabolic pathways (map01100)
* Peroxisome (map04146)

[Diseases]
* Rhizomelic chondrodysplasia punctata (H00207)

[Functional classification]
* Enzymes > 2. Transferases > 2.5  Transferring alkyl or aryl groups, other than methyl groups > 2.5.1  Transferring alkyl or aryl groups, other than methyl groups (only sub-subclass identified to date) > 2.5.1.26  alkylglycerone-phosphate synthase

[Genes in model organisms]
* Homo sapiens (human): AGPS
* Mus musculus (house mouse): Agps
* Drosophila melanogaster (fruit fly): Agps
* Caenorhabditis elegans (nematode): ads-1
* Rattus norvegicus (rat): Agps
* Danio rerio (zebrafish): agps
* Mycobacterium tuberculosis H37Rv: Rv2251, agpS
* Pseudomonas aeruginosa PAO1: PA3026

[Cross-references]
* GO: 0008609

[References]
* de Vet EC et al. Nucleotide sequence of human alkyl-dihydroxyacetonephosphate synthase cDNA reveals the presence of a peroxisomal targeting signal 2. Biochim Biophys Acta 1346:25-9 (1997) PMID:9187299
* de Vet EC et al. Alkyl-dihydroxyacetonephosphate synthase. Fate in peroxisome biogenesis disorders and identification of the point mutation underlying a single enzyme deficiency. J Biol Chem 273:10296-301 (1998) PMID:9553082
